Working model
MicroRNA‐128‐3p Deficiency Alleviates Bone Loss in Age‐Related Osteoporosis via Activation of Canonical Wnt Signaling. Gengyang Shen, et al. Aging Cell. 2026 Apr;25(4). PMC13092492, F7

Working model. MiR‐128‐3p inhibited the canonical Wnt signaling pathway by targeting Dvl2, resulting in reduced OB differentiation and age‐related osteoporosis

Possible Homo sapiens genes, matched automatically to the figure's text: DVL2, APC, CAT
Possible Mus musculus genes, matched automatically to the figure's text: Dvl2, Apc, Cat
